An enzyme

The enzyme described above: Transferred to 1.1.1.436
EC 1.3.1.110
Class: Oxidoreductases > Acting on the CH-CH group of donors > With NAD+ or NADP+ as acceptor

Comment:
Transferred entry: lactate dehydrogenase (NAD+, ferredoxin). Now EC 1.1.1.436, lactate dehydrogenase (NAD+,ferredoxin)

History:
EC 1.3.1.110 created 2015, deleted 2022
